RHEA:82979: an N(4)-{alpha-Neu5Ac-(2->6)-beta-D-Gal-(1->4)-beta-D-GlcNAc-(1->2)-alpha-D-Man-(1->3)-[6-O-sulfo-beta-D-GlcNAc-(1->3)-beta-D-Gal-(1->4)-beta-D-GlcNAc-(1->3)-beta-D-Gal-(1->4)-beta-D-GlcNAc-(1->2)-alpha-D-Man-(1->6)]-beta-D-Man-(1->4)-beta-D-GlcNAc-(1->4)-beta-D-GlcNAc}-L-asparaginyl-[protein] + UDP-alpha-D-galactose = an N(4)-{alpha-Neu5Ac-(2->6)-beta-D-Gal-(1->4)-beta-D-GlcNAc-(1->2)-alpha-D-Man-(1->3)-[beta-D-Gal-(1->4)-6-O-sulfo-beta-D-GlcNAc-(1->3)-beta-D-Gal-(1->4)-beta-D-GlcNAc-(1->3)-beta-D-Gal-(1->4)-beta-D-GlcNAc-(1->2)-alpha-D-Man-(1->6)]-beta-D-Man-(1->4)-beta-D-GlcNAc-(1->4)-beta-D-GlcNAc}-L-asparaginyl-[protein] + UDP + H(+)

Left side:
- an N(4)-{alpha-Neu5Ac-(2->6)-beta-D-Gal-(1->4)-beta-D-GlcNAc-(1->2)-alpha-D-Man-(1->3)-[6-O-sulfo-beta-D-GlcNAc-(1->3)-beta-D-Gal-(1->4)-beta-D-GlcNAc-(1->3)-beta-D-Gal-(1->4)-beta-D-GlcNAc-(1->2)-alpha-D-Man-(1->6)]-beta-D-Man-(1->4)-beta-D-GlcNAc-(1->4)-beta-D-GlcNAc}-L-asparaginyl-[protein]: GENERIC:20037; reactive part an N(4)-{alpha-Neu5Ac-(2->6)-beta-D-Gal-(1->4)-beta-D-GlcNAc-(1->2)-alpha-D-Man-(1->3)-[6-O-sulfo-beta-D-GlcNAc-(1->3)-beta-D-Gal-(1->4)-beta-D-GlcNAc-(1->3)-beta-D-Gal-(1->4)-beta-D-GlcNAc-(1->2)-alpha-D-Man-(1->6)]-beta-D-Man-(1->4)-beta-D-GlcNAc-(1->4)-beta-D-GlcNAc}-L-Asn residue (CHEBI:232688)
- UDP-alpha-D-galactose [UDP-α-D-galactose(2−)]: CHEBI:66914; formula C15H22N2O17P2, charge -2; SMILES O=c1ccn([C@@H]2O[C@H](COP(=O)([O-])OP(=O)([O-])O[C@H]3O[C@H](CO)[C@H](O)[C@H](O)[C@H]3O)[C@@H](O)[C@H]2O)c(=O)[nH]1
Right side:
- an N(4)-{alpha-Neu5Ac-(2->6)-beta-D-Gal-(1->4)-beta-D-GlcNAc-(1->2)-alpha-D-Man-(1->3)-[beta-D-Gal-(1->4)-6-O-sulfo-beta-D-GlcNAc-(1->3)-beta-D-Gal-(1->4)-beta-D-GlcNAc-(1->3)-beta-D-Gal-(1->4)-beta-D-GlcNAc-(1->2)-alpha-D-Man-(1->6)]-beta-D-Man-(1->4)-beta-D-GlcNAc-(1->4)-beta-D-GlcNAc}-L-asparaginyl-[protein]: GENERIC:20033; reactive part an N(4)-{alpha-Neu5Ac-(2->6)-beta-D-Gal-(1->4)-beta-D-GlcNAc-(1->2)-alpha-D-Man-(1->3)-[beta-D-Gal-(1->4)-6-O-sulfo-beta-D-GlcNAc-(1->3)-beta-D-Gal-(1->4)-beta-D-GlcNAc-(1->3)-beta-D-Gal-(1->4)-beta-D-GlcNAc-(1->2)-alpha-D-Man-(1->6)]-beta-D-Man-(1->4)-beta-D-GlcNAc-(1->4)-beta-D-GlcNAc}-L-Asn residue (CHEBI:232689)
- UDP [UDP(3−)]: CHEBI:58223; formula C9H11N2O12P2, charge -3; SMILES O=c1ccn([C@@H]2O[C@H](COP(=O)([O-])OP(=O)([O-])[O-])[C@@H](O)[C@H]2O)c(=O)[nH]1
- H(+) [hydron]: CHEBI:15378; formula H, charge 1; SMILES [H+]
Reaction SMILES (left to right): *N[C@@H](CC(=O)N[C@@H]1O[C@H](CO)[C@@H](O[C@@H]2O[C@H](CO)[C@@H](O[C@@H]3O[C@H](CO[C@H]4O[C@H](CO)[C@@H](O)[C@H](O)[C@@H]4O[C@@H]4O[C@H](CO)[C@@H](O[C@@H]5O[C@H](CO)[C@H](O)[C@H](O[C@@H]6O[C@H](CO)[C@@H](O[C@@H]7O[C@H](CO)[C@H](O)[C@H](O[C@@H]8O[C@H](COS(=O)(=O)[O-])[C@@H](O)[C@H](O)[C@H]8NC(C)=O)[C@H]7O)[C@H](O)[C@H]6NC(C)=O)[C@H]5O)[C@H](O)[C@H]4NC(C)=O)[C@@H](O)[C@H](O[C@H]4O[C@H](CO)[C@@H](O)[C@H](O)[C@@H]4O[C@@H]4O[C@H](CO)[C@@H](O[C@@H]5O[C@H](CO[C@]6(C(=O)[O-])C[C@H](O)[C@@H](NC(C)=O)[C@]([H])([C@H](O)[C@H](O)CO)O6)[C@H](O)[C@H](O)[C@H]5O)[C@H](O)[C@H]4NC(C)=O)[C@@H]3O)[C@H](O)[C@H]2NC(C)=O)[C@H](O)[C@H]1NC(C)=O)C(*)=O.O=C1C=CN([C@@H]2O[C@H](COP(=O)([O-])OP(=O)([O-])O[C@H]3O[C@H](CO)[C@H](O)[C@H](O)[C@H]3O)[C@@H](O)[C@H]2O)C(=O)N1>>*N[C@@H](CC(=O)N[C@@H]1O[C@H](CO)[C@@H](O[C@@H]2O[C@H](CO)[C@@H](O[C@@H]3O[C@H](CO[C@H]4O[C@H](CO)[C@@H](O)[C@H](O)[C@@H]4O[C@@H]4O[C@H](CO)[C@@H](O[C@@H]5O[C@H](CO)[C@H](O)[C@H](O[C@@H]6O[C@H](CO)[C@@H](O[C@@H]7O[C@H](CO)[C@H](O)[C@H](O[C@@H]8O[C@H](COS(=O)(=O)[O-])[C@@H](O[C@@H]9O[C@H](CO)[C@H](O)[C@H](O)[C@H]9O)[C@H](O)[C@H]8NC(C)=O)[C@H]7O)[C@H](O)[C@H]6NC(C)=O)[C@H]5O)[C@H](O)[C@H]4NC(C)=O)[C@@H](O)[C@H](O[C@H]4O[C@H](CO)[C@@H](O)[C@H](O)[C@@H]4O[C@@H]4O[C@H](CO)[C@@H](O[C@@H]5O[C@H](CO[C@]6(C(=O)[O-])C[C@H](O)[C@@H](NC(C)=O)[C@]([H])([C@H](O)[C@H](O)CO)O6)[C@H](O)[C@H](O)[C@H]5O)[C@H](O)[C@H]4NC(C)=O)[C@@H]3O)[C@H](O)[C@H]2NC(C)=O)[C@H](O)[C@H]1NC(C)=O)C(*)=O.O=C1C=CN([C@@H]2O[C@H](COP(=O)([O-])OP(=O)([O-])[O-])[C@@H](O)[C@H]2O)C(=O)N1.[H+]
Status: approved, chemically balanced.
Specific form of: a 6-O-sulfo-N-acetyl-beta-D-glucosaminyl-(1->3)-beta-D-galactosyl-(1->4)-N-acetyl-beta-D-glucosaminyl derivative + UDP-alpha-D-galactose = a beta-D-galactosyl-(1->4)-6-O-sulfo-N-acetyl-beta-D-glucosaminyl-(1->3)-beta-D-galactosyl-(1->4)-N-acetyl-beta-D-glucosaminyl derivative + UDP + H(+) (RHEA:82915)

Literature: PMID:38034954
